Pathway figure: Bile Acids, Obesity, and the Metabolic Syndrome
Paper: Bile Acids, Obesity, and the Metabolic Syndrome. Huijuan Ma, et al. Best Pract Res Clin Gastroenterol. ;28(4):573-583. PMC4159616, F1
Possible Homo sapiens genes, matched automatically to the figure's text: CYP27A1, CYP7B1, CYP8B1, GCA
Possible Mus musculus genes, matched automatically to the figure's text: Cyp27a1, Cyp7b1, Cyp8b1, ba, Gca

Caption: Cholesterol is converted to two primary bile acids in human liver, CA and CDCA. Key regulatory enzymes in these pathways include CYP7A1, CYP8B1, CYP27A1, and CYP7B1. CYP7A1 initiates the classic (neutral) biosynthetic pathway, while CYP27A1 initiates the alternative (acidic) pathway in liver and macrophages. CA and CDCA can be conjugated with glycine (G) and taurine (T). In the intestine, conjugated CA and CDCA are deconjugated and then dehydroxylated at the 7α-position to the secondary bile acids DCA and LCA, respectively.
